C8orf58
Organism: Homo sapiens
Identifier: Q8NAV2
Protein name: Uncharacterized protein C8orf58

Regulation collected from pathway and interaction resources:
HIF1A (Hypoxia-inducible factor 1-alpha) regulates transcription of C8orf58 [HTRIdb; PMID 19828020]